# 4-Aminobutanoate
KEGG compound C00334
Also called: 4-Aminobutanoic acid; 4-Aminobutyrate; 4-Aminobutyric acid; gamma-Aminobutyric acid; GABA

[Properties]
* Formula: C4H9NO2
* Exact mass: 103.0633
* Mol weight: 103.12

[Reactions]
* L-Glutamate <=> 4-Aminobutanoate + CO2 (R00261, EC 4.1.1.15)
* 4-Aminobutanoate + 2-Oxoglutarate <=> Succinate semialdehyde + L-Glutamate (R01648, EC 2.6.1.19)
* 4-Aminobutyraldehyde + NADP+ + H2O <=> 4-Aminobutanoate + NADPH + H+ (R01986, EC 1.2.1.3)
* 4-Aminobutanoate + Acetate <=> 4-Acetamidobutanoate + H2O (R01987, EC 3.5.1.63)
* L-Arginine + 4-Aminobutanoate <=> L-Ornithine + 4-Guanidinobutanoate (R01989, EC 2.1.4.1)
* 4-Guanidinobutanoate + H2O <=> 4-Aminobutanoate + Urea (R01990, EC 3.5.3.7)
* ATP + L-Histidine + 4-Aminobutanoate <=> ADP + Orthophosphate + Homocarnosine (R01991, EC 6.3.2.11)
* Homocarnosine + H2O <=> 4-Aminobutanoate + L-Histidine (R01992, EC 3.4.13.18, 3.4.13.20)
* 4-Aminobutyraldehyde + NAD+ + H2O <=> 4-Aminobutanoate + NADH + H+ (R02549, EC 1.2.1.19, 1.2.1.3)
* 4-(L-gamma-Glutamylamino)butanoate + H2O <=> 4-Aminobutanoate + L-Glutamate (R07419, EC 3.5.1.94)
* 4-Methylaminobutyrate + Oxygen + H2O <=> 4-Aminobutanoate + Formaldehyde + Hydrogen peroxide (R10102, EC 1.5.3.19)
* 4-Aminobutanoate + Pyruvate <=> Succinate semialdehyde + L-Alanine (R10178, EC 2.6.1.96)
* 4-Aminobutanoate + Glyoxylate <=> Succinate semialdehyde + Glycine (R10179, EC 2.6.1.96)

[Pathways]
* Alanine, aspartate and glutamate metabolism (map00250)
* Arginine and proline metabolism (map00330)
* beta-Alanine metabolism (map00410)
* Butanoate metabolism (map00650)
* Nicotinate and nicotinamide metabolism (map00760)
* Metabolic pathways (map01100)
* Microbial metabolism in diverse environments (map01120)
* Quorum sensing (map02024)
* cAMP signaling pathway (map04024)
* Neuroactive ligand-receptor interaction (map04080)
* Neuroactive ligand signaling (map04082)
* Synaptic vesicle cycle (map04721)
* Retrograde endocannabinoid signaling (map04723)
* GABAergic synapse (map04727)
* Taste transduction (map04742)
* Estrogen signaling pathway (map04915)
* GnRH secretion (map04929)
* Morphine addiction (map05032)
* Nicotine addiction (map05033)

[Modules]
* GABA (gamma-Aminobutyrate) shunt (M00027)
* GABA biosynthesis, eukaryotes, putrescine => GABA (M00135)
* GABA biosynthesis, prokaryotes, putrescine => GABA (M00136)

[Networks]
* Neuroactive ligand signaling (nt06544)

[Classification]
* Compounds with biological roles > Peptides > Amino acids > Other amino acids
* Compounds with biological roles > Peptides > Amines > Biogenic amines
* Compounds with biological roles > Hormones and transmitters > Neurotransmitters > Amino acids
* Lipids > FA  Fatty acyls > FA01 Fatty Acids and Conjugates > FA0110 Amino fatty acids

[Comment]
* Same as: D00058

[Cross-references]
* CAS: 56-12-2
* PubChem: 3628
* ChEBI: 16865 30566
* LIPIDMAPS: LMFA01100039
* KNApSAcK: C00001337
* PDB-CCD: ABU[PDBj]
* J-GLOBAL: J1.375G
